SynGO synapse annotation of Akr1a1
Organism: Mus musculus
Type: Gene Ontology causal activity model
Rationale: Supplemental table S1 contains 698 synaptic proteins identified in three different experimental approaches: isolated PSD preparation, MAGUK-associated signalling complexes (MASC) and AMPA receptor complexes (ARCs). AK1A1 was found as akr1a1.. Experimental description: Here we present a large-scale proteomic analysis of the postsynaptic proteome (PSP) of mouse brain. p.17

Annotated activities:
1. activity of Akr1a1 [cell fractionation, mass spectrometry: PMID 16635246]
   occurs in: synapse (part of brain) [PMID 16635246]

Gene products: Akr1a1